Regulator: SIX6 (SIX homeobox 6)
Species: Homo sapiens
Database: CollecTRI2
Regulator class: DNA-binding transcription factor
Content: signed links from curated resources and from text mining of abstracts (ExTRI2); counts in brackets are statements of an increase or a decrease

Activated targets (2):
- CDKN2A (cyclin dependent kinase inhibitor 2A): ExTRI2 (3 up, 0 down); PMID 26365380
- GNRH1 (gonadotropin releasing hormone 1): ExTRI2 (8 up, 0 down); PMID 21228153, 31211355, 31705443, 27013679

Repressed targets (2):
- CDKN1B (cyclin dependent kinase inhibitor 1B): ExTRI2, TFactS; PMID 12130660
- FSHB (follicle stimulating hormone subunit beta): ExTRI2; PMID 25915183

Targets with no sign in the literature, given a positive sign by the database's default rules (3):
- CARD10 (caspase recruitment domain family member 10): ExTRI2; PMID 25798827
- CDC7 (cell division cycle 7): ExTRI2; PMID 25798827
- MTOR (mechanistic target of rapamycin kinase): ExTRI2; PMID 28792678
